MNXR103302: PSSA2 hs 18 1 18 2

Reaction: Phosphatidylethanolamine (homo sapiens, C18:1, C18:2) + L-serine = Ps hs 18 1 18 2 + ethanolamine
Not balanced or not checked.
Compounds:
- Phosphatidylethanolamine (homo sapiens, C18:1, C18:2) (MNXM147592; biggM:pe_hs_18_1_18_2)
- L-serine (MNXM737787; chebi:33384), C3H7NO3, charge 0, SMILES [NH3+][C@@H](CO)C(=O)[O-]
- Ps hs 18 1 18 2 (MNXM148487; biggM:ps_hs_18_1_18_2)
- ethanolamine (MNXM218; chebi:57603), C2H8NO, charge 1, SMILES [NH3+]CCO

The same reaction in each source database:
- BiGG PSSA2_hs_18_1_18_2 (PSSA2 hs 18 1 18 2): Ethanolamine + Ps hs 18 1 18 2[c] = L-Serine + Phosphatidylethanolamine (homo sapiens, C18:1, C18:2)
